MNXR190301: L-sorbose 1-dehydrogenase

Reaction: AH2 + 1-dehydro-L-sorbose = alpha-L-sorbopyranose + A
Not balanced or not checked.
EC numbers: 1.1.99.32 (L-sorbose 1-dehydrogenase)

The same reaction in each source database:
- Rhea 24878: L-sorbopyranose + A = 1-dehydro-L-sorbose + AH2
